SARS-CoV-2 infection cycle within host cells and virus-induced host immune response and possible targets of anti-COVID-19 drugs
Threading the Pieces Together: Integrative Perspective on SARS-CoV-2. Akshay Kanakan, et al. Pathogens. 2020 Nov;9(11):912. PMC7694192, F13

Schematic representation of the SARS-CoV-2 infection cycle within host cells and virus-induced host immune response and possible targets of anti-COVID-19 drugs. The left section represents the infection stage wherein, SARS-CoV-2 infects the host cells. Telmisartan and losartan are ACE2 blockers that inhibit viral binding to it. Convalescent plasma has antibodies against the S protein of SARS-CoV-2, dampening S protein–ACE2 interaction. Camostat mesylate inhibits TMPRSS2 and prevents S protein priming for binding to ACE2. Chloroquine, hydroxychloroquine, and ouabain inhibit viral fusion with host cell membranes and endocytosis. Lopinavir/ritonavir is an inhibitor of 3CL protease, blocking proteolysis of viral polypeptide chains. Favipiravir, remdesivir, and ribavirin are inhibitors of RNA-dependent RNA polymerase (RdRp) which is required for the replication of the viral genome. The right section depicts the host immunological response to SARS-CoV-2 infection at the pulmonary and systemic level. Here, iNO reduces pulmonary hypertension by inducing vasodilation. Heparin is an anticoagulant that blocks thrombus formation. Toclizumab and sarilumab are monoclonal antibodies that prevent IL-6-mediated inflammation. Baricitinib inhibits the JAK/STAT signaling pathway involved in the inflammatory response. Corticosteroids also work to reduce inflammation. Abbreviations: S protein: spike protein; ACE2: angiotensin converting enzyme 2; TMPRSS2: type 2 transmembrane serine protease; ssRNA: single-stranded RNA; Nsp: non-structural proteins; RdRp: RNA-dependent RNA polymerase; iNO: inhaled nitric oxide; IL: interleukin; TNF: tumor necrosis factor.

Possible Homo sapiens genes, matched automatically to the figure's text: TMPRSS2, SPECC1, TNF, IL6, IL2, IL18, CXCL8
